Complex: SCF(TIR1) ubiquitin ligase complex, variant CUL2-RBX1A-ASK4
Organism: Arabidopsis thaliana
Complex Portal accession: CPX-1560
Also called: CRL1 complex; Cullin-RING Ligase 1 complex; Cullin-RING ubiquitin Ligase 1 complex; Cullin-Really Interesting New Gene E3 Ligase 1; Cullin-RING E3 ubiquitin ligase 1; SCF-TIR1 ubiquitin-ligase complex
Assembly: Heterotetramer

SCF-TIR1 is a member of the SCF (Skp1-Cullin-F-box) E3 ubiquitin ligase family, which catalyse the last step of ubiquitination cascade, promoting transfer of ubiquitin from an E2 enzyme to form a covalent bond with a substrate lysine. It perceives auxin signal and degrades Aux/IAA transcription repressors.

Properties: CUL2 is elongated and functions as a scaffold in the complex. ASK4 binds to the N-terminal region of CUL2 and acts as an adapter recruiting the F-box protein TIR1 which binds to indole-3-acetic acid (IAA) and the substrate, Aux/IAA transcription repressors. RBX1A binds to the C-terminal cullin-homology domain of CUL2 and recruits E2 enzyme. The leucine-rich repeat domain of TIR1 contains an inositol hexakisphosphate co-factor and recognizes auxin and the Aux/IAA polypeptide substrate through a single surface pocket. Anchored to the base of the TIR1 pocket, auxin binds to a partially promiscuous site. Docked on top of auxin, the Aux/IAA substrate peptide occupies the rest of the TIR1 pocket and completely encloses the hormone-binding site. By filling in a hydrophobic cavity at the protein interface, auxin enhances the TIR1-substrate interactions by acting as a molecular glue.

Gene Ontology: response to auxin (GO:0009733); SCF ubiquitin ligase complex (GO:0019005); auxin-activated signaling pathway (GO:0009734)

Components:
1. myo-inositol hexakisphosphate (CHEBI:17401), 1 copy
2. zinc(2+) (CHEBI:29105), 3 copies
3. TIR1 (Protein TRANSPORT INHIBITOR RESPONSE 1, UniProt Q570C0), 1 copy
4. RBX1A (RING-box protein 1a, UniProt Q940X7), 1 copy
5. ASK4 (SKP1-like protein 4, UniProt Q9LNT9), 1 copy
6. CUL2 (Cullin-2, UniProt Q9SRZ0), 1 copy

Ligands: indole-3-acetic acid (IAA) (CHEBI:16411)
EC: 2.3.2.27
Evidence: biological system reconstruction evidence based on inference from background scientific knowledge used in manual assertion (ECO:0005547)
References: PMID 17410169, PMID 21554755